transcription factor Sp2
KEGG ortholog K09192
Symbol: SP2

[Functional classification]
* KEGG Orthology (KO) > Brite Hierarchies > Protein families: genetic information processing > Transcription factors
* Transcription factors > Eukaryotic type > Zinc finger > Cys2His2 SP/KLF family and related proteins

[Genes in model organisms]
* Homo sapiens (human): SP2
* Mus musculus (house mouse): Sp2
* Rattus norvegicus (rat): Sp2
* Danio rerio (zebrafish): sp2

[References]
* Suske G et al. Mammalian SP/KLF transcription factors: bring in the family. Genomics 85:551-6 (2005) doi:10.1016/j.ygeno.2005.01.005
* Bouwman P and Philipsen S. Regulation of the activity of Sp1-related transcription factors. Mol Cell Endocrinol 195:27-38 (2002) doi:10.1016/S0303-7207(02)00221-6
* Safe S and Abdelrahim M. Sp transcription factor family and its role in cancer. Eur J Cancer 41:2438-48 (2005) doi:10.1016/j.ejca.2005.08.006
